Pathway figure: Pathway enrichment analysis of the OAT1-centered metabolic interaction network identifies several essential biochemical pathways affected by the absence of OAT1
Paper: An Organic Anion Transporter 1 (OAT1)-centered Metabolic Network  . Henry C. Liu, et al. J Biol Chem. 2016 Sep 9;291(37):19474-19486. PMC5016685, F5
Text mining of the figure suggests these Homo sapiens genes: IMPACT

Caption: Pathway enrichment analysis of the OAT1-centered metabolic interaction network identifies several essential biochemical pathways affected by the absence of OAT1. A, graph of pathway enrichment analysis comparing the -log(p) to the impact on the various pathways for the network metabolites. Some of the affected pathways are indicated with circles colored based on the p value (darker red indicates a lower p value, whereas yellow indicates less significance) and sized based on the impact on the pathway (larger circles have a greater impact). Pathway impact accounts for both the number of affected nodes and its importance with the maximum importance of each pathway being 1. B, the TCA cycle pathway is shown as an example of an affected pathway as it has the highest percentage of hits with wet-lab support (see ). Affected pathway metabolites are highlighted in red and those with wet-lab support for OAT1 interaction have a green border. The number within the rectangle is the KEGG ID for each metabolite, the seven metabolites shown in red are: C00022-pyruvate, C00149-malate, C00042-succinate, C00122-fumarate, C00158-citrate, C00311-isocitrate, C00026-2-oxoglutarate.
